The Polymeric Nanofluidic Membrane Ion Transporter (PNMIT) Family (TC 1.D.313)
============================================================

Transporter Classification Database family. Class 1: Channels/Pores; subclass 1.D: Non-Ribosomally Synthesized Channels.

The Polymeric Nanofluidic Membrane Ion Transporter (PNMIT) Family Polymeric Nanofluidic Membranes (PNMs) for Efficient Ionic Transport have been designed (Chen et al. 2022). Design elements extracted from biological ion channels guide the engineering of artificial nanofluidic membranes for efficient ionic transport, and they spawn biomimetic devices with great potential in many areas. PNMs are attractive because of their inherent flexibility and benign processability, which facilitate massive fabrication and facile device integration for large-scale applications. Theoretical fundamentals underlying both biological and synthetic ion channels are introduced. The advances of engineering polymeric nanofluidic membranes are then detailed from aspects of structural design, material construction, and chemical functionalization, emphasizing their broad chemical and reticular/topological variety as well as considerable property tunability. Examples of these polymeric membranes in macroscopic devices and their potentials in addressing compelling issues in energy conversion and storage systems where efficient ion transport is highly desirable are presented. Finally, a brief outlook on possible future developments in this field is provided (Chen et al. 2022).